Reaction: indole-3-acetamide hydro-lyase
KEGG reaction R04020

## Equation
(Indol-3-yl)acetamide <=> 3-Indoleacetonitrile + H2O

## Compounds
* H2O (C00001, H2O)
* (Indol-3-yl)acetamide (C02693, C10H10N2O)
* 3-Indoleacetonitrile (C02938, C10H8N2)

## Substrate-product pairs
* (Indol-3-yl)acetamide / 3-Indoleacetonitrile (RC00483)

## Pathways
* Tryptophan metabolism (map00380)
* Metabolic pathways (map01100)

## Enzymes
* nitrile hydratase (EC 4.2.1.84)

## Orthologs
* nitrile hydratase subunit alpha (nthA, K01721)
* nitrile hydratase subunit beta (nthB, K20807)
